Reaction: 2 D-mannose (MNXM1364107) + G00014 (MNXM7900) = G00013 (MNXM9313) + 2 H2O (WATER)
Not balanced or not checked.
Compounds:
- D-mannose (MNXM1364107; chebi:4208), C6H12O6, charge 0, SMILES OC[C@H]1OC(O)[C@@H](O)[C@@H](O)[C@@H]1O
- G00014 (MNXM7900; keggG:G00014)
- G00013 (MNXM9313; keggG:G00013)
- H2O (WATER; mnx:WATER), H2O, charge 0, SMILES [H]O[H]

The same reaction in each source database:
- ModelSEED: 2 H2O + G00013 = 2 D-Mannose + G00014

Names: glycosyl hydrolase family 38 (alpha-mannosidase); R_R05984_c; mannosyl-oligosaccharide 1,3-1,6-alpha-mannosidase
EC numbers: 3.2.1.114 (mannosyl-oligosaccharide 1,3-1,6-alpha-mannosidase)
Source identifiers: ModelSEED rxn31292
MetaNetX MNXR179728
